MNXR101896: Nicotinamide adenine dinucleotide phosphate exchange

Reaction: NADP(+) [side 1] = NADP(+) [side 2]
Mass and charge balanced. Transport between compartments.
Compounds:
- NADP(+) (MNXM5; chebi:58349), C21H25N7O17P3, charge -3, SMILES NC(=O)C1=CC=C[N+]([C@@H]2O[C@H](COP(=O)([O-])OP(=O)([O-])OC[C@H]3O[C@@H](N4C=NC5=C4N=CN=C5N)[C@H](OP(=O)([O-])[O-])[C@@H]3O)[C@@H](O)[C@H]2O)=C1

The same reaction in each source database:
- BiGG EX_nadp_e (Nicotinamide adenine dinucleotide phosphate exchange): Nicotinamide adenine dinucleotide phosphate [model boundary] = Nicotinamide adenine dinucleotide phosphate [extracellular]
- BiGG NADPt (NADP transporter): Nicotinamide adenine dinucleotide phosphate [extracellular] = Nicotinamide adenine dinucleotide phosphate [cytosol]
- BiGG NADPt2_c (NADP Transport from mitochondria to cytosol): Nicotinamide adenine dinucleotide phosphate [cytosol] = Nicotinamide adenine dinucleotide phosphate [mitochondrion]
- BiGG NADPtf (NADP transport, flagella): Nicotinamide adenine dinucleotide phosphate [f] = Nicotinamide adenine dinucleotide phosphate [cytosol]
- BiGG NADPth (NADP transport by free diffusion, chloroplast): Nicotinamide adenine dinucleotide phosphate [chloroplast] = Nicotinamide adenine dinucleotide phosphate [cytosol]
- BiGG NADPtru (NADP transporter, endoplasmic reticulum): Nicotinamide adenine dinucleotide phosphate [cytosol] = Nicotinamide adenine dinucleotide phosphate [endoplasmic reticulum]
- BiGG NADPts (Nadp transport, eyespot): Nicotinamide adenine dinucleotide phosphate [s] = Nicotinamide adenine dinucleotide phosphate [chloroplast]
- BiGG NADPtu (NADP transport by free diffusion, Thylakoid Lumen): Nicotinamide adenine dinucleotide phosphate [u] = Nicotinamide adenine dinucleotide phosphate [chloroplast]
- BiGG NADPtxu (NADP transport, glyoxysome): Nicotinamide adenine dinucleotide phosphate [cytosol] = Nicotinamide adenine dinucleotide phosphate [peroxisome]
- BiGG SK_nadp_c (Sink nadp): Nicotinamide adenine dinucleotide phosphate [model boundary] = Nicotinamide adenine dinucleotide phosphate [cytosol]
- ModelSEED rxn13360 (NADP transporter; NADPt): NADP [inside] = NADP [outside]
- ModelSEED rxn33773 (NADP transporter; TR_met992_c_g): NADP [inside] = NADP [outside]
- ModelSEED rxn33781 (NADP transporter; TR_met992_c_m): NADP [inside] = NADP [outside]
- ModelSEED rxn33783 (NADP transporter; TR_met992_c_r): NADP [inside] = NADP [outside]
- ModelSEED rxn33784 (NADP transporter; TR_met992_c_p): NADP [inside] = NADP [outside]
- ModelSEED rxn33786 (NADP transporter; TR_met992_c_v): NADP [inside] = NADP [outside]
- ModelSEED rxn33788 (NADP transporter; TR_met992_c_x): NADP [inside] = NADP [outside]
- VMH NADPt: Nicotinamide adenine dinucleotide phosphate [extracellular] => Nicotinamide adenine dinucleotide phosphate [cytosol]
- VMH NADPtex: Nicotinamide adenine dinucleotide phosphate [extracellular] => Nicotinamide adenine dinucleotide phosphate [periplasm]
- VMH NADPti: Nicotinamide adenine dinucleotide phosphate [extracellular] => Nicotinamide adenine dinucleotide phosphate [cytosol]
- VMH NADPtipp: Nicotinamide adenine dinucleotide phosphate [periplasm] => Nicotinamide adenine dinucleotide phosphate [cytosol]
- VMH NADPtpp: Nicotinamide adenine dinucleotide phosphate [periplasm] => Nicotinamide adenine dinucleotide phosphate [cytosol]
- VMH NADPtru: Nicotinamide adenine dinucleotide phosphate [endoplasmic reticulum] => Nicotinamide adenine dinucleotide phosphate [cytosol]
- VMH NADPtxu: Nicotinamide adenine dinucleotide phosphate [peroxisome] => Nicotinamide adenine dinucleotide phosphate [cytosol]
